Hydrogen sulfide biosynthesis in Pseudomonas putida (strain ATCC 700007 / DSM 6899 / JCM 31910 / BCRC 17059 / LMG 24140 / F1)

Class: Sulfur metabolism

Sub-pathway: sulfite from sulfate
Step 1 of 3: Sulfate adenylyltransferase subunit 2, gene cysD (Pput_4422), UniProt A5W8T2, EC 2.7.7.4
  sulfate + ATP + H(+) = adenosine 5'-phosphosulfate + diphosphate [RHEA:18133]
  Evidence for the pathway: by sequence model
